Pathway figure: Mesenchymal stem cell–derived exosomes (MSC-Exos)–based regulation of T–regulatory cells (Tregs):Th17 cell ratio in inflamed eyes
Paper: Mesenchymal Stem Cell–Sourced Exosomes as Potentially Novel Remedies for Severe Dry Eye Disease. Carl Randall Harrell, et al. J Ophthalmol. 2025;2025(NA). PMC11748739, F2
Candidate Homo sapiens genes, from OCR of the figure and alias matching: AKT1, AKT2, AKT3, EIF2AK4, IDO1, MSC, SLC25A37, TGFB1, TGFB2, TGFB3, JAK1, JAK2, JAK3, TYK2, SOAT1, STAT1, STAT2, STAT3, STAT4, STAT6, STAT5A, STAT5B

Caption: Mesenchymal stem cell–derived exosomes (MSC-Exos)–based regulation of T–regulatory cells (Tregs):Th17 cell ratio in inflamed eyes. MSC-Exos, in indoleamine 2, 3-dioxygenase (IDO)–dependent manner, promote expansion of immunosuppressive Tregs in inflamed eyes of patients with dry eye disease (DED). IDO, derived from MSC-Exos and tolerogenic dendritic cells (DCs), attenuates concentration of tryptophan (TRP) in inflamed microenvironment. Low levels of TRP induce activation of general control non-derepressible 2 (GCN2) kinase which inhibits protein kinase B (PKB/Akt)/mammalian target of rapamycin (mTOR)2 signaling in Tregs and prevents their transdifferentiation in inflammatory Th17 cells. MSC-Exos–derived transforming growth factor beta (TGF-β) suppresses activation of Janus kinase/signal transducers and activators of transcription (Jak/Stat) signaling pathway in IL-17-producing Th17 cells, causing G0/G1 cell cycle arrest
